Pathway: L-isoleucine biosynthesis
Organism: Salmonella typhimurium (strain LT2 / SGSC1412 / ATCC 700720)

Class: Amino-acid biosynthesis

Sub-pathway: 2-oxobutanoate from L-threonine
Member: 2-iminobutanoate/2-iminopropanoate deaminase, gene ridA (STM4458), UniProt Q7CP78, EC 3.5.99.10
  2-iminobutanoate + H2O = 2-oxobutanoate + NH4(+) [RHEA:39975] PMID:22094463
  2-iminopropanoate + H2O = pyruvate + NH4(+) [RHEA:40671]
  Location: Cytoplasm
  Function: Accelerates the release of ammonia from reactive enamine/imine intermediates of the PLP-dependent threonine dehydratase (IlvA) in the low water environment of the cell. It catalyzes the deamination of enamine/imine intermediates to yield 2-ketobutyrate and ammonia. It is required for the detoxification of reactive intermediates of IlvA due to their highly nucleophilic abilities and to avoid they are captured by anthranilate phosphoribosyltransferase (TrpD) to generate PRA, an intermediate in the alternative pyrimidine biosynthetic (APB) pathway. Also required for full activity of IlvE which is involved in the isoleucine biosynthesis. RidA also accelerates the release of pyruvate produced by IlvA from L-serine.
  Evidence for the pathway: experimental (PMID:18296521, PMID:9851994)
Step 1 of 1: L-Threonine dehydratase biosynthetic IlvA, gene ilvA (STM3905), UniProt P20506, EC 4.3.1.19
  L-threonine = 2-oxobutanoate + NH4(+) [RHEA:22108]
  Cofactors: pyridoxal 5'-phosphate
  Regulation: Isoleucine allosterically inhibits whereas valine allosterically activates this enzyme.

Sub-pathway: L-isoleucine from 2-oxobutanoate
Step 1 of 4: Acetolactate synthase isozyme 3 small subunit, gene ilvH (STM0117), UniProt P21622, EC 2.2.1.6
  2 pyruvate + H(+) = (2S)-2-acetolactate + CO2 [RHEA:25249]
  Regulation: Sensitive to valine inhibition.
Step 1 of 4: Acetolactate synthase isozyme 3 large subunit, gene ilvI (STM0116), UniProt P40811, EC 2.2.1.6
  2 pyruvate + H(+) = (2S)-2-acetolactate + CO2 [RHEA:25249]
  Cofactors: Mg(2+), thiamine diphosphate
  Regulation: Sensitive to valine inhibition.
Step 2 of 4: Ketol-acid reductoisomerase (NADP(+)), gene ilvC (STM3909), UniProt P05989, EC 1.1.1.86
  (2R)-2,3-dihydroxy-3-methylbutanoate + NADP(+) = (2S)-2-acetolactate + NADPH + H(+) [RHEA:22068] PMID:4388025
  (2R,3R)-2,3-dihydroxy-3-methylpentanoate + NADP(+) = (S)-2-ethyl-2-hydroxy-3-oxobutanoate + NADPH + H(+) [RHEA:13493]
  Cofactors: Mg(2+)
  Function: Involved in the biosynthesis of branched-chain amino acids (BCAA). Catalyzes an alkyl-migration followed by a ketol-acid reduction of (S)-2-acetolactate (S2AL) to yield (R)-2,3-dihydroxy-isovalerate. In the isomerase reaction, S2AL is rearranged via a Mg-dependent methyl migration to produce 3-hydroxy-3-methyl-2-ketobutyrate (HMKB). In the reductase reaction, this 2-ketoacid undergoes a metal-dependent reduction by NADPH to yield (R)-2,3-dihydroxy-isovalerate.
  Evidence for the pathway: by sequence model
Step 3 of 4: Dihydroxy-acid dehydratase, gene ilvD (STM3904), UniProt P40810, EC 4.2.1.9
  (2R)-2,3-dihydroxy-3-methylbutanoate => 3-methyl-2-oxobutanoate + H2O [RHEA:24809]
  (2R,3R)-2,3-dihydroxy-3-methylpentanoate => (S)-3-methyl-2-oxopentanoate + H2O [RHEA:27694]
  Cofactors: [2Fe-2S] cluster, Mg(2+)
  Function: Functions in the biosynthesis of branched-chain amino acids. Catalyzes the dehydration of (2R,3R)-2,3-dihydroxy-3-methylpentanoate (2,3-dihydroxy-3-methylvalerate) into 2-oxo-3-methylpentanoate (2-oxo-3-methylvalerate) and of (2R)-2,3-dihydroxy-3-methylbutanoate (2,3-dihydroxyisovalerate) into 2-oxo-3-methylbutanoate (2-oxoisovalerate), the penultimate precursor to L-isoleucine and L-valine, respectively.
  Evidence for the pathway: by sequence model
Step 4 of 4: Branched-chain-amino-acid aminotransferase, gene ilvE (STM3903), UniProt P0A1A5, EC 2.6.1.42
  L-leucine + 2-oxoglutarate = 4-methyl-2-oxopentanoate + L-glutamate [RHEA:18321]
  L-isoleucine + 2-oxoglutarate = (S)-3-methyl-2-oxopentanoate + L-glutamate [RHEA:24801]
  L-valine + 2-oxoglutarate = 3-methyl-2-oxobutanoate + L-glutamate [RHEA:24813]
  Cofactors: pyridoxal 5'-phosphate
